# Nortangeretin
KEGG compound C15031
Also called: 2-(4-Hydroxyphenyl)-5,6,7,8-tetrahydroxy-4H-1-benzopyran-4-one; 5,6,7,8,4'-Pentahydroxyflavone

Properties
- Formula: C15H10O7
- Exact mass: 302.0427
- Mol weight: 302.2357

Classification
- Lipids > PK  Polyketides > PK12 Flavonoids > PK1211 Flavones and Flavonols

Cross-references
- CAS: 577-26-4
- PubChem: 17396028
- ChEBI: 79553
- LIPIDMAPS: LMPK12111443
- NIKKAJI: J1.571.587A
